Lipoprotein biosynthesis (signal peptide cleavage) in Leptospira biflexa serovar Patoc (strain Patoc 1 / ATCC 23582 / Paris)

Class: Protein modification

Member: Lipoprotein signal peptidase, gene lspA (LEPBI_I1750), UniProt B0SRR1, EC 3.4.23.36
  Release of signal peptides from bacterial membrane prolipoproteins. Hydrolyzes -Xaa-Yaa-Zaa-|-(S,diacylglyceryl)Cys-, in which Xaa is hydrophobic (preferably Leu), and Yaa (Ala or Ser) and Zaa (Gly or Ala) have small, neutral side chains.
  Location: Cell inner membrane; Multi-pass membrane protein
  Function: This protein specifically catalyzes the removal of signal peptides from prolipoproteins.
  Evidence for the pathway: by sequence model
